apo-4'-lycopenal (cpd23649) in ModelSEED biochemistry

formula C35H46O, charge 0, mass 482.0; SMILES CC(C)=CCC/C(C)=C/C=C/C(C)=C/C=C/C(C)=C/C=C/C=C(C)/C=C/C=C(C)/C=C/C=C(\C)C=O; InChIKey QPKNTQUMMSIKLQ-YMWARTTESA-N

MetaCyc CPD-12936

Formed in:
- 3,4-Dehydrolycopene => apo-4'-lycopenal (rxn22301)
Consumed in:
- H2O + apo-4'-lycopenal + NAD-P-OR-NOP <=> NADPH + H+ + apo-4'-lycopenoate (rxn22302, EC 1.2.1.-)